Pathway: peptidoglycan biosynthesis
Organism: Fervidobacterium nodosum (strain ATCC 35602 / DSM 5306 / Rt17-B1)

Class: Cell wall biogenesis

Member: D-alanine--D-alanine ligase, gene ddl (Fnod_1588), UniProt A7HNE8, EC 6.3.2.4
  2 D-alanine + ATP = D-alanyl-D-alanine + ADP + phosphate + H(+) [RHEA:11224]
  Cofactors: Mg(2+), Mn(2+)
  Location: Cytoplasm
  Evidence for the pathway: by sequence model
Member: Phospho-N-acetylmuramoyl-pentapeptide-transferase, gene mraY (Fnod_0443), UniProt A7HK75, EC 2.7.8.13
  UDP-N-acetyl-alpha-D-muramoyl-L-alanyl-gamma-D-glutamyl-meso-2,6-diaminopimeloyl-D-alanyl-D-alanine + di-trans,octa-cis-undecaprenyl phosphate = di-trans,octa-cis-undecaprenyl diphospho-N-acetyl-alpha-D-muramoyl-L-alanyl-D-glutamyl-meso-2,6-diaminopimeloyl-D-alanyl-D-alanine + UMP [RHEA:28386]
  Cofactors: Mg(2+)
  Location: Cell inner membrane; Multi-pass membrane protein
  Function: Catalyzes the initial step of the lipid cycle reactions in the biosynthesis of the cell wall peptidoglycan: transfers peptidoglycan precursor phospho-MurNAc-pentapeptide from UDP-MurNAc-pentapeptide onto the lipid carrier undecaprenyl phosphate, yielding undecaprenyl-pyrophosphoryl-MurNAc-pentapeptide, known as lipid I.
  Evidence for the pathway: by sequence model
Member: UDP-N-acetylglucosamine 1-carboxyvinyltransferase, gene murA (Fnod_1495), UniProt A7HN55, EC 2.5.1.7
  phosphoenolpyruvate + UDP-N-acetyl-alpha-D-glucosamine = UDP-N-acetyl-3-O-(1-carboxyvinyl)-alpha-D-glucosamine + phosphate [RHEA:18681]
  Location: Cytoplasm
  Function: Cell wall formation. Adds enolpyruvyl to UDP-N-acetylglucosamine.
  Evidence for the pathway: by sequence model
Member: UDP-N-acetylenolpyruvoylglucosamine reductase, gene murB (Fnod_0268), UniProt A7HJQ1, EC 1.3.1.98
  UDP-N-acetyl-alpha-D-muramate + NADP(+) = UDP-N-acetyl-3-O-(1-carboxyvinyl)-alpha-D-glucosamine + NADPH + H(+) [RHEA:12248]
  Cofactors: FAD
  Location: Cytoplasm
  Function: Cell wall formation.
  Evidence for the pathway: by sequence model
Member: UDP-N-acetylmuramoylalanine--D-glutamate ligase, gene murD (Fnod_1728), UniProt A7HNT0, EC 6.3.2.9
  UDP-N-acetyl-alpha-D-muramoyl-L-alanine + D-glutamate + ATP = UDP-N-acetyl-alpha-D-muramoyl-L-alanyl-D-glutamate + ADP + phosphate + H(+) [RHEA:16429]
  Location: Cytoplasm
  Function: Cell wall formation. Catalyzes the addition of glutamate to the nucleotide precursor UDP-N-acetylmuramoyl-L-alanine (UMA).
  Evidence for the pathway: by sequence model
